Sphingolipids and complement components signaling in glioblastoma
Sphingolipid Signaling and Complement Activation in Glioblastoma: A Promising Avenue for Therapeutic Intervention. Alhaji H. Janneh, et al. Biochem (Basel). 2024 Jun 10;4(2). PMC11185840, F4

Sphingolipids and complement components signaling in glioblastoma. A zoomed coronal plane view of a glioblastoma tumor and its microenvironment. (A) In glioblastoma tumor, the US28 receptor stimulates SPHK1 in the sphingolipid metabolic pathway to release S1P, which exits the cell through an S1P transporter, like SPNS2, to engage with S1PR1. S1P/S1PR1 signaling activates AKT, JAK2, STAT3, and cMYC pathways to promote glioblastoma pro-survival phenotype. A study has shown that the S1P-S1PR1 signaling pathway activates AKT, which in turn triggers intracellular C3 cleavage into biologically active C3a and C3b via CTSL protease [56]. This activation enables PPIL1-C3b binding that induces NLRP3 inflammasome. The result of this process is the development of metastatic phenotype in melanoma, breast, and head and neck cancers. This mechanism may also be applicable to glioblastoma. The mitochondria-associated protein, Bcl2L13, is upregulated in glioblastoma and binds CerS2 and CerS6, inhibiting apoptosis by blocking ceramide synthesis. (B) Exposing glioblastoma to TGF-β increases mRNA expression levels for C3aR, C3, CTSL, and growth factors. (C) In the tumor microenvironment, mesenchymal stem-like cells (MSLCs) secrete the C5a anaphylatoxin, which binds to the C5aR expressed on glioblastoma tumors. C5a–C5aR1 signaling stimulates a metastatic phenotype on glioblastoma by increasing ZEB1 expression via the p38 MAPK pathway. FTY720 treatment internalizes CXCR4 on glioma-associated microglia to inhibit the metastatic phenotype of glioblastoma cells. In tumor-associated macrophages (TAMs), the nuclear factor of activated T cells-1 (NFAT1) stimulates C3 transcriptional activity and increases C3a secretion, which binds C3aR in an autocrine manner. In a positive feedback loop, C3a-C3aR signaling activates the Ca2+-NFAT1 pathway, which induces M2-like TAMs and promotes glioma stem cells (GSCs) malignant phenotype. Abbreviations: SPHK1, sphingosine Kinase 1; S1P, sphingosine-1-phosphate; SPNS2, spinster homologue 2, S1PR1, sphingosine-1-phosphate receptor 1; CTSL, cathepsin L; PPIL1, Peptidylprolyl Isomerase Like 1, NLRP3, NLR Family Pyrin Domain Containing 3; ZEB1, Zinc finger E-box binding homeobox 1

Automatic matches of the figure's words to Homo sapiens gene names (unchecked): S1PR1, SPNS2, JAK2, STAT3, BCL2L13, ZEB1, PPIL1, NLRP3, CTSL, CXCR4
